DEFA5: innate immunity interactions
Curated in InnateDB. Organism: Homo sapiens.

DEFA5 physically interacts with DEFA5 (physical interaction). x-ray crystallography, PMID 17088326